Tranylcypromine
Mus musculus, Comparative Toxicogenomics Database, MeSH D014191

Tranylcypromine results in increased activity of protein:
- Taar1 (PMID 19725810)

Interactions in context:
- Tranylcypromine inhibits the reaction [[Methimazole co-treated with Buthionine Sulfoximine] results in increased activity of GPT protein] (PMID 34788025)
- [Tranylcypromine results in increased activity of TAAR1 protein] which results in increased abundance of Cyclic AMP (PMID 19725810)

Effects on cell and tissue processes:
- Tranylcypromine inhibits the reaction [[Methimazole co-treated with Buthionine Sulfoximine] results in increased L-aspartate:2-oxoglutarate aminotransferase activity], in Serum (PMID 34788025)
